phenylacetate degradation I (aerobic)

Organism: Escherichia coli K-12 MG1655
Source: EcoCyc 27.1

Identifier: PWY0-321
Pathway class: Phenylacetate Degradation
Part of: superpathway of phenylethylamine degradation
Linked pathways: phenylacetate -> phenylethylamine degradation I; succinyl-CoA -> TCA cycle I (prokaryotic)
Evidence: computational, experimental
References: PMID 12846838, 3906029, 9748275, 20660314

Summary:
Phenylacetate is a common source of carbon and energy for a variety of microorganisms, including Pseudomonas and E. coli. Of the E. coli K-12 strains, MG1655, W3110, C600 and others are able to utilize phenylacetate, while E. coli C, the K-12 strains HB101, DH1, JM109 and others can not [PMID 9748275]. 

Phenylacetate is a major intermediate in bacterial degradation of many aromatic compounds [PMID 11260461]. Microbes can oxidize phenylacetate under both aerobic and anaerobic conditions (see also phenylacetate degradation II (anaerobic)), and the first step in both pathways is the same - the activition of phenylacetate to phenylacetyl-CoA by a phenylacetate-CoA ligase.

Despite the fact that the existence of an aerobic pathway was reported back in 1955, the exact chemistry, which is unusual for an aerobic pathway, was solved only in 2010 [PMID 20660314]. All of the pathway's intermediates remain in the form of CoA-thioesters, a characteristic typical of anaerobic degradation pathways. 

Phenylacetate is first converted to phenylacetyl-CoA by phenylacetate-CoA ligase. De-aromatization of the ring is achieved by activation of phenylacetyl-CoA to the highly unstable 2-(1,2-epoxy-1,2-dihydrophenyl)acetyl-CoA, catalyzed by PaaABCE, a multicomponent oxygenase. The reactive non-aromatic epoxide is then isomerized to the highly unusual unsaturated, oxygen-containing seven-member o-heterocyclic enol ether, 2-oxepin-2(3H)-ylideneacetyl-CoA, and the ring is cleaved. The rest of the pathway consists of β-oxidation steps leading to formation of the TCA cycle intermediates acetyl-CoA and succinyl-CoA [PMID 17259607, 20660314]. 

Review, including list of gene names used in the literature: [PMID 11260461]

Steps:
1. coenzyme A + phenylacetate + ATP => phenylacetyl-CoA + diphosphate + AMP (EC 6.2.1.30; RXN-10819)
   enzyme: phenylacetate-CoA ligase, encoded by paaK (b1398); evidence: computational, PMID 10629172
2. phenylacetyl-CoA + oxygen + NADPH + H+ => 2-(1,2-epoxy-1,2-dihydrophenyl)acetyl-CoA + NADP+ + H2O (EC 1.14.13.149; RXN0-2042)
   enzyme: phenylacetyl-CoA 1,2-epoxidase, encoded by paaB (b1389) + paaC (b1390) + paaA (b1388) + paaE (b1392); cofactors: [2Fe-2S] iron-sulfur cluster, FAD; evidence: computational, experimental, PMID 20660314, 21247899
3. 2-(1,2-epoxy-1,2-dihydrophenyl)acetyl-CoA <=> 2-oxepin-2(3H)-ylideneacetyl-CoA (EC 5.3.3.18; RXN0-6510)
   enzyme: ring 1,2-epoxyphenylacetyl-CoA isomerase (oxepin-CoA forming), encoded by paaG (b1394); evidence: computational, PMID 20660314
4. 2-oxepin-2(3H)-ylideneacetyl-CoA + H2O => 3-oxo-5,6-didehydrosuberyl-CoA semialdehyde (EC 3.3.2.12; RXNMETA-12671)
   enzyme: oxepin-CoA hydrolase, encoded by paaZ (b1387); inhibited by 2-hydroxycyclohepta-1,4,6-triene-1-carboxyl-CoA; Km 2-oxepin-2(3H)-ylideneacetyl-CoA 11 µM; evidence: experimental, PMID 20660314, 21296885
5. 3-oxo-5,6-didehydrosuberyl-CoA semialdehyde + NADP+ + H2O => 3-oxo-5,6-didehydrosuberyl-CoA + NADPH + 2 H+ (EC 1.2.1.91; RXNMETA-12672)
   enzyme: 3-oxo-5,6-dehydrosuberyl-CoA semialdehyde dehydrogenase, encoded by paaZ (b1387); Km NADP+ 56 µM; evidence: experimental, PMID 20660314, 21296885. Note: NAD+ can be utilized at 50% of the efficiency of NADP+ [PMID 21296885].
6. 3-oxo-5,6-didehydrosuberyl-CoA + coenzyme A => trans-2,3-dehydroadipyl-coA + acetyl-CoA (EC 2.3.1.223; RXN0-6512)
   enzyme: 3-oxo-5,6-dehydrosuberyl-CoA thiolase, encoded by paaJ (b1397); evidence: computational, PMID 20660314
7. trans-2,3-dehydroadipyl-coA + H2O <=> (3S)-hydroxyadipyl-CoA (EC 4.2.1.17; RXN-2425)
   enzyme: 2,3-dehydroadipyl-CoA hydratase, encoded by paaF (b1393); evidence: computational, PMID 20660314
8. (3S)-hydroxyadipyl-CoA + NAD+ <=> H+ + 3-oxoadipyl-CoA + NADH (EC 1.1.1.35; RXN0-2044)
   enzyme: 3-hydroxyadipyl-CoA dehydrogenase, encoded by paaH (b1395); evidence: experimental, PMID 20660314
9. 3-oxoadipyl-CoA + coenzyme A <=> succinyl-CoA + acetyl-CoA (EC 2.3.1.174; RXN-3641)
   enzyme: β-ketoadipyl-CoA thiolase, encoded by paaJ (b1397); evidence: computational, experimental, PMID 9748275, 12846838, 17259607

Genes (10): paaK, paaB, paaC, paaA, paaE, paaG, paaZ, paaJ, paaF, paaH
